SynGO synapse annotation of Dock4
Organism: Rattus norvegicus
Type: Gene Ontology causal activity model
Rationale: Figure 1d-j: confocal imaging of immunofluorescence staining for DOCK4, PSD95 (DLG4) and synaptophysin (SYP) in hippocampal neurons showed localization of DOCK4 to the postsynapse. Figure 2d-g, 3: shRNA knockdown of DOCK4 in hippocampal neurons impaired dendritic spine formation. Specific shRNA targeting DOCK4 domains showed that the GEF activity and the proline-rich region are required for Dock4-mediated spine formation. authors conclude: "These results suggest that Dock4 positively regulates dendritic spine formation through activation of Rac in hippocampal neurons.". Experimental description: Results, Figure 1 legend: "Subcellular localization of Dock4 in hippocampal neurons. (A-C) Frozen coronal sections of postnatal day 20 rat brain were incubated with anti-Dock4 antibody, anti-MAP2 antibody, and phalloidin to stain F-actin." antibody: "a mouse monoclonal antibody against Dock4 used for immunoblotting and immunostaining (R6Y; Supplemental Figure S1B)"
Gene products: Dock4

Annotated activities:
1. activity of Dock4 [RNAi, cell-based assay, confocal microscopy, immunodetection assay, over expression analysis: PMID 23536706]
   part of: regulation of postsynapse assembly (occurs in glutamatergic synapse (part of hippocampal formation)) [PMID 23536706]